Organism: Homo sapiens
Source: miRTarBase
Content: experimentally tested microRNA to target interactions; genes are those of the organism named

Weak evidence from HITS-CLIP, PMID 19536157 (1):
MYO5C

Weak evidence from HITS-CLIP, PMID 23824327 (1):
ALG14

Weak evidence from HITS-CLIP, PMID 27418678 (1):
- NMNAT2 (nicotinamide nucleotide adenylyltransferase 2)

Weak evidence from PAR-CLIP, PMID 20371350 (7):
ANGPTL3 CFAP418 PPIP5K2 RPL41 SFT2D2 SIGLEC14 SOD2

Weak evidence from PAR-CLIP, PMID 21572407 (1):
- ARF6 (ARF GTPase 6)

Weak evidence from PAR-CLIP, PMID 22012620 (1):
DNAJC10

Weak evidence from PAR-CLIP, PMID 23446348 (1):
- BUB1 (BUB1 mitotic checkpoint serine/threonine kinase)

Weak evidence from PAR-CLIP, PMID 23592263 (3):
FIBCD1 FN3K MUC17

Weak evidence from PAR-CLIP, PMID 24398324 (1):
PLCG2

Weak evidence from PAR-CLIP, PMID 26701625 (6):
- ANKS1A (ankyrin repeat and sterile alpha motif domain containing 1A)
- FBXL18 (F-box and leucine rich repeat protein 18)
- PDE4A (phosphodiesterase 4A)
- ZBTB22 (zinc finger and BTB domain containing 22)
- BSG (basigin (Ok blood group))
- RPL13A (ribosomal protein L13a)

microRNA: hsa-miR-6717-5p
